A compound

[Properties]
- Formula: C6H12O7
- Exact mass: 196.0583
- Mol weight: 196.16

[Reactions]
- this compound <=> 2-Dehydro-3-deoxy-D-gluconate + H2O (R01540, EC 4.2.1.7)
- this compound + NAD+ <=> D-Tagaturonate + NADH + H+ (R02555, EC 1.1.1.58)

[Pathways]
- Pentose and glucuronate interconversions (map00040)
- Metabolic pathways (map01100)
- Microbial metabolism in diverse environments (map01120)

[Modules]
- Galacturonate degradation, bacteria, galacturonate => pyruvate + glyceraldehyde-3P (M00631)

Name of this compound: D-Altronate
KEGG compound C00817

[Cross-references]
- PubChem: 4075
- ChEBI: 17360 46644
- J-GLOBAL: J2.730.724H
